Critical role of the sphingolipid pathway in stroke: a review of current utility and potential therapeutic targets
Critical role of the sphingolipid pathway in stroke: a review of current utility and potential therapeutic targets. Na Sun, et al. Transl Stroke Res. ;7(5):420-438. PMC5016220, F1

De novo sphingolipid metabolism occurs at the endoplasmic reticulum (ER) and starts with the condensation of palmitoyl coenzyme A (CoA) and serine by serine palmitoyltransferase (SPT), which can be negatively regulated by ORM1-like protein 3 (ORMDL3), followed by series of enzyme catalyzed reactions finally forming ceramide. Ceramide, generated either from the de novo pathway or from degradation of sphingomyelin (SM) or glycosphingolipids (GluCer) can be either phosphorylated by ceramide kinase (CerK) to ceramide-1-phosphate (C1P) or transferred into sphingosylphosphorylcholine (SPC) by SM deacylase or deacylated by ceramidase to sphingosine, which is then phosphorylated to sphingosine-1-phosphate (S1P) by sphingosine kinases (SphKs). S1P can be dephosphorylated to sphingosine by a sphingosine phosphate phosphatase (SPPase) or converted to phosphoethanolamine and hexadecenal by S1P lyase (SPL) which can then be further converted to glycerolipids.S1P is exported from cells by a specific transporter, Spns2, and carried by proteins such as high density lipoprotein (HDL)-associated apoM and albumin to the circulation. Extracellular S1P also activates five S1P receptors, namely S1P1–5 and function in diverse cell signaling pathways.CDase, ceramidase; CerS, ceramide synthase; GCS, glucosylceramide synthase; GCase, glucosylceramidase; ORMDL3, ORM1-like protein 3; PtdEtn, phosphatidylethanolamine; Pase, phosphatase; SMase, sphingomyelinases; SMS, sphingomyelin synthase.

Text mining of the figure suggests these Homo sapiens genes: ORMDL3, CERK, SMS, SPNS2, SPN, APOM, S1PR1, S1PR2, S1PR3, S1PR4, S1PR5
Text mining of the figure suggests these Mus musculus genes: Spt, Ormdl3, oh, Spl, Cerk, spc, Sms, Spns2, Spn, Apom, S1pr2, S1pr3, S1pr4, S1pr5
